# CTPS1
Type: protein
Organism: Homo sapiens
Identifier: P17812
Protein name: CTP synthase 1

Curated causal relations that act on it:
- PRKCA (Protein kinase C alpha type) up-regulates CTPS1 by phosphorylation at Ser462 (TLFQTKNsVMRKLYG).
  Evidence (PMID 17463002; Homo sapiens): These data indicated that protein kinase c phosphorylation at ser(462) stimulates human ctp synthetase 1 activity, whereas phosphorylation at thr(455) inhibits activity.
- TWIST1 (Twist-related protein 1) increases the expression of CTPS1 by transcriptional regulation (indirect).
  Evidence (PMID 19051271; Homo sapiens, HGC-27 cell): we performed microarray analysis to compare the gene expression profiles in HGC-27 cells, with or without small interfering RNA (siRNA)-mediated depletion of TWIST. Our results showed that NF1, RAP1A, SRPX, RBL2, PFDN4, ILK, F2R, ERBB3, and MYB were up-regulated, whereas AKR1C2, FOS, GDF15, NR2F1, ATM, and CTPS were down-regulated after TWIST depletion
- TWIST2 (Twist-related protein 2) increases the expression of CTPS1 by transcriptional regulation (indirect).
  Evidence (PMID 19051271; Homo sapiens, HGC-27 cell): we performed microarray analysis to compare the gene expression profiles in HGC-27 cells, with or without small interfering RNA (siRNA)-mediated depletion of TWIST. Our results showed that NF1, RAP1A, SRPX, RBL2, PFDN4, ILK, F2R, ERBB3, and MYB were up-regulated, whereas AKR1C2, FOS, GDF15, NR2F1, ATM, and CTPS were down-regulated after TWIST depletion
- GSK3B (Glycogen synthase kinase-3 beta) down-regulates the activity of CTPS1 by phosphorylation at Ser571 (RDTYSDRsGSSSPDS), Ser574 (YSDRSGSsSPDSEIT), Ser575 (SDRSGSSsPDSEITE).
  Evidence (PMID 17681942; Homo sapiens, HEK-293 cell): Mutation of Ser-571 demonstrated that Ser-571 was the major site phosphorylated by GSK3 in intact human embryonic kidney 293 cells by GSK3 in vitro. Furthermore, mutation of Ser-575 prevented the phosphorylation of Ser-571, suggesting that phosphorylation of Ser-575 was necessary for priming the GSK3 phosphorylation of Ser-571. Incubation with an alkaline phosphatase increased CTPS1 activity in a time-dependent manner, demonstrating that phosphorylation inhibits CTPS1 activity.
  Evidence (PMID 17681942; Homo sapiens, HEK-293 cell): We found that low serum conditions increased phosphorylation of endogenous CTPS1 and this phosphorylation was inhibited by the glycogen synthase kinase 3 (GSK3) inhibitor indirubin-3'-monoxime and GSK3beta short interfering RNAs, demonstrating the involvement of GSK3 in phosphorylation of endogenous human CTPS1. Separating tryptic peptides from [(32)P]orthophosphate-labeled cells and analyzing the phosphopeptides by mass spectrometry identified Ser-574 and Ser-575 as phosphorylated residues. Incubation with an alkaline phosphatase increased CTPS1 activity in a time-dependent manner, demonstrating that phosphorylation inhibits CTPS1 activity.
- PRKCA (Protein kinase C alpha type) down-regulates CTPS1 by phosphorylation at Thr455 (MRLGKRRtLFQTKNS).
  Evidence (PMID 17463002; Homo sapiens): These data indicated that protein kinase c phosphorylation at ser(462) stimulates human ctp synthetase 1 activity, whereas phosphorylation at thr(455) inhibits activity.